Curated chemical-gene interactions, Comparative Toxicogenomics Database (part 1 of 19)
Organism: Rattus norvegicus

The compound results in increased expression of mRNA:
- Acaa1a, Agxt2, B2m, Chpt1, Dld, Ephx1, G6pc1, Gsta3, Igf2r, Ilk, Mgp, Pecr, Plau, Psmd6, Rbp1, Retsat, RT1-Bb, Rt1-ec2, Serpinf1, Sgk1, Slc22a12, Slc7a9, Spp2 (PMID 17327699)
- Atp6ap1, Atp6v1a, Cybrd1, Foxo1, Foxo3, Gsk3b, Gsr, Hif1a, Ncoa4, Ndfip1, Nfe2l1, Nqo1, Slc40a1, Smad4, Steap2, Tfrc, Tsc1 (PMID 39025289)
- Acp1, Cct5, Cfl1, Eef1a1, Fabp4, Glrx, Glul, Ppbp, Prdx1, Rhag, Serpinb1a, Spp1, Tmsb10 (PMID 17327700)
- Atf4, Atf6, Casp12, Ddit3, Eif2ak3, Eif2s1, Ern1, Hspa5, Xbp1 (PMID 35714484)
- Ifng, Il6, Nos2, Pla2g2a, Pla2g4a, Pla2g5, Pla2g6, Ptgs2, Tnf (PMID 25808797)
- Cpt1a, Fabp5, Gpam, Hmgcr, Pcyt1a, Ppara, Srebf2 (PMID 17066326)
- Gclc, Gclm, Gpx4, Mfn2, Nrf1, Pparg, Prdx2 (PMID 25388156)
- Ccnd1, Ccnd3, Esr1, Fos, Prl (PMID 24236210)
- Clu, Cyp2a2, Hmox1, Npc1, Serpinh1 (PMID 12890491)
- Cybb, Gpx1, Ncf1, Nfe2l2, Sod2 (PMID 21787725)
- Gsdmd, P2rx7, Pycard, Rela, Tlr4 (PMID 39197519)
- Atp7a, Slc11a2, Slc39a14, Trpv6 (PMID 32879253)
- Lrrk2, Pink1, Prkn, Snca (PMID 34816377)
- Ager, Apaf1, Nfkb1 (PMID 37224935)
- Ar, Kiss1, Mtor (PMID 33280922)
- Fth1, Hspb1, Slc7a11 (PMID 38255838)
- Myh7, Nppa, Nppb (PMID 34237468)
- Casp1, Nlrp3 (PMID 34711021)
- Ccl2, Ep300 (PMID 34392152)
- Il1a, Il1b (PMID 24828341)
- Jun, Myc (PMID 1696944)
- Mir122, Mir326 (PMID 32697411)
- Mmp13, Mmp9 (PMID 35316447)
- Mt1a, Mt2 (PMID 16226777)
- Bax (PMID 23577223)
- Becn1 (PMID 26582496)
- Casp3 (PMID 32246071)
- Casp9 (PMID 33372294)
- Cat (PMID 23916567)
- Cdk1 (PMID 28315714)
- Col1a1 (PMID 11750084)
- Cycs (PMID 36052148)
- Dusp1 (PMID 18573614)
- Gapdh (PMID 17123754)
- Gja1 (PMID 28829631)
- Havcr1 (PMID 17687258)
- Map3k5 (PMID 33740178)
- Mir155 (PMID 34673407)
- Mir363 (PMID 33857584)
- Mt1a (PMID 11311571)
- Mt2 (PMID 11430474)
- Myd88 (PMID 39522715)
- Nos1 (PMID 16948784)
- Sod1 (PMID 23578882)
- Sparc (PMID 9232954)
- Tp53 (PMID 38759447)

The compound results in increased expression of protein:
- Atf4, Atf6, Casp12, Eif2a, Eif2ak3, Ern1, Hspa5, Xbp1 (PMID 35714484)
- Bcl3, Gfap, Maoa, Mapk14, Mpo, Nos1, Ptgs2 (PMID 35316447)
- Bax, Casp3, Prl, Tnf (PMID 20455018)
- Fshb, Ggt1, Lhb, Shbg (PMID 23193971)
- Acsl4, Fth1, Slc7a11 (PMID 38255838)
- Atg5, Atg7, Sqstm1 (PMID 26582496)
- Atp7a, Slc11a2, Slc39a14 (PMID 32879253)
- Ccl2, Selenbp1, Spp1 (PMID 25343288)
- Dnajb1, Hspa1a, Hspb1 (PMID 16729991)
- Fadd, Fas, Faslg (PMID 29891925)
- Hmox1, Nfe2l2, Nqo1 (PMID 22008531)
- Bcl2l1, Sod2 (PMID 25388156)
- Casp9, Cycs (PMID 36052148)
- Ccnd1, Esr1 (PMID 24236210)
- Cdkn1a, Cdkn1b (PMID 16730872)
- Ddit3, H2ax (PMID 27658547)
- Ep300, Il1b (PMID 34392152)
- Gpt, Nos2 (PMID 29408764)
- Ifng, Il10 (PMID 37886005)
- Il6, Lcn2 (PMID 37342552)
- Mt1a, Mt2 (PMID 17443291)
- Rela, Tlr4 (PMID 39536426)
- Acta2 (PMID 39522715)
- App (PMID 25288670)
- Bcl2 (PMID 11781163)
- Becn1 (PMID 23880342)
- Bnip3 (PMID 24824807)
- Cybb (PMID 23916567)
- Dpp4 (PMID 33453244)
- Dusp1 (PMID 18573614)
- Got1 (PMID 38759447)
- Havcr1 (PMID 17687258)
- Hsp90b1 (PMID 8378928)
- Tnfsf11 (PMID 23954550)
- Tp53 (PMID 24212999)

The compound results in decreased expression of mRNA:
- Ager, Aif1, Alas2, Bola2, Ftl1l2, Fxn, Gfer, Hjv, Mif, Mon1a, Smpd3 (PMID 39025289)
- Acta1, Cebpa, Myl1, Myl2, Rpl7, Tpm1, UGT1A7 (PMID 17327700)
- Acsf2, Acsl4, Gpx4, Ireb2, Slc40a1 (PMID 38255838)
- Mdm2, Ube2d1, Ube2d2, Ube2d3, Ube2d2b (PMID 21467746)
- Abca1, Apoe, Nr1h3, Srebf1 (PMID 28315714)
- Acox1, Ar, Cd36, Dgat1 (PMID 17066326)
- Alb, Hba-a1, Hbb-b1, Rup2 (PMID 17327699)
- Hsd17b3, Hsd3b1, Mfn1, Mfn2 (PMID 33372294)
- Ifng, Il6, Tnf (PMID 24828341)
- Adipoq, Lep (PMID 36278208)
- Calm1, Gja1 (PMID 26165643)
- Hmox1, Nqo1 (PMID 37224935)
- Kiss1r, Lepr (PMID 33280922)
- Ppara, Ppargc1b (PMID 25388156)
- Aqp5 (PMID 39522715)
- Bcl2 (PMID 23577223)
- Cyp11a1 (PMID 15223132)
- Il10 (PMID 25808797)
- Ins1 (PMID 17948763)
- Lhcgr (PMID 17123754)
- Nfe2l2 (PMID 34711021)
- Ocln (PMID 28829631)
- Pik3ca (PMID 33857584)
- Rheb (PMID 34673407)
- Sirt1 (PMID 34392152)
- Sod1 (PMID 34816377)
- Star (PMID 15055539)
- Tshb (PMID 16948784)

The compound results in decreased expression of protein:
- Bcl2, Fshb, Il4, Lhb, Sod1 (PMID 20455018)
- Cyp11a1, Dld, Prkaca, Prkca, Star (PMID 25981801)
- Becn1, Hmox1, Nfe2l2 (PMID 33453244)
- Cat, G6pd, Gsr (PMID 19615871)
- Ccna2, Ccnb1, Cdk1 (PMID 16730872)
- Acsl4, Gpx4 (PMID 38255838)
- Birc2, Birc3 (PMID 16478757)
- Bmp4, Vegfa (PMID 38759447)
- Cdkn1b, Sqstm1 (PMID 27658547)
- Apoe (PMID 28315714)
- Ar (PMID 17066326)
- Bax (PMID 23741317)
- Bcl2l2 (PMID 25388156)
- Cubn (PMID 24093454)
- Cygb (PMID 39536426)
- Gja1 (PMID 15082077)
- Il10 (PMID 33740178)
- Nos3 (PMID 29408764)
- Nphs1 (PMID 37224935)
- Prl (PMID 20197452)
- Rheb (PMID 34673407)
- Sirt1 (PMID 34392152)
- Tnfrsf11b (PMID 23954550)
- Trpc1 (PMID 39522715)

The compound results in decreased activity of protein:
- mt-Co1, mt-Co2, mt-Co3 (PMID 23741317)
- Cpa1, Dpep1 (PMID 15865404)
- Sod1, Sod2 (PMID 22127830)
- Ache (PMID 20399762)
- Agt (PMID 11369112)
- Ahr (PMID 2160969)
- Alpl (PMID 26214600)
- Cat (PMID 11750084)
- Chuk (PMID 16478757)
- Cs (PMID 6093290)
- Dnmt1 (PMID 21449042)
- Edn1 (PMID 8553374)
- G6pd (PMID 17698948)
- Gfer (PMID 15999536)
- Gsr (PMID 16962696)
- Lcat (PMID 21535577)
- Nr3c1 (PMID 11254163)
- Pgd (PMID 29975440)
- Pon1 (PMID 22995158)
- Tat (PMID 8975639)

The compound results in increased activity of protein:
- Akt1, Mapk1, Mapk3 (PMID 18573614)
- Cat, Gsr, Sod1 (PMID 14535831)
- Casp3, Casp7 (PMID 16478757)
- Ggt1, Gpt (PMID 17165624)
- Casp9 (PMID 14977363)
- Hmgcr (PMID 21535577)
- Mpo (PMID 37949422)
- Nqo1 (PMID 17573173)
- Pon1 (PMID 21787725)
- Tp53 (PMID 16730872)

The compound results in increased phosphorylation of protein:
- Acaca, Chuk, Map3k7, Ulk1 (PMID 32693121)
- Akt1, Gsk3a (PMID 27658547)
- Jak1, Stat3 (PMID 39536426)
- Mapk1, Mapk3 (PMID 16568437)
- Mapk8, Tp53 (PMID 18463101)
- Eif2ak3 (PMID 38238535)
- Mapt (PMID 26582496)
- Mtor (PMID 33453244)

The compound results in decreased expression of:
- Ube2d1, Ube2d2, Ube2d3, Ube2d2b (PMID 24212999)
- Cat, G6pd, Gsr (PMID 17125799)
- Mt1a, Mt2 (PMID 17948763)
- Ache (PMID 22013727)
- Ar (PMID 23858299)
- Lox (PMID 19879314)
- Pld1 (PMID 32697411)

The compound affects the expression of mRNA:
- Cat, Nox4, Sod1 (PMID 38289529)
- Hmox1, Nos2 (PMID 16948784)
- Mt1a, Mt2 (PMID 12140172)
- Bcl2l1 (PMID 25388156)
- Ccl2 (PMID 36278208)

The compound results in decreased phosphorylation of protein:
- Eif4ebp1, Mtor, Rps6, Rps6kb1 (PMID 32693121)
- Eif2a, Eif2ak3 (PMID 27658547)
- Mapk1, Mapk3 (PMID 25981801)
- Nfkbia (PMID 16478757)

The compound affects the activity of protein:
- Cat, Gpx2, Gpx5, Gsr (PMID 16865233)
- Ache (PMID 24952260)
- Alad (PMID 21034764)
- Anxa1 (PMID 20655937)

The compound affects the methylation of gene:
- E2f1, Fan1, Fbxo15, Mlh3, Mrps16, Sirt7 (PMID 29381301)
- Fos (PMID 21449042)

The compound results in increased expression of:
- Hmox1, Mt1a, Mt2 (PMID 12974610)
- Gclc (PMID 19879314)
- Havcr1 (PMID 24093454)
- Hmgb1 (PMID 26051590)
- Jun (PMID 23080431)

The compound results in increased cleavage of protein:
- Bid, Casp8 (PMID 29891925)
- Casp3 (PMID 16809017)
- Casp7 (PMID 27658547)
- Casp9 (PMID 23741317)
- Parp1 (PMID 19433269)

The compound affects the localization of protein:
- Camk2d, Gsn (PMID 22553113)
- Cdh1, Ctnnb1 (PMID 23080431)
- Gja1 (PMID 26165643)
- Map1lc3b (PMID 26582496)

The compound results in increased secretion of protein:
- Cxcl2, Il1b, Il6, Tnf (PMID 20105457)
- Aifm1 (PMID 16809017)

The compound affects the expression of protein:
- Mt1a, Mt2 (PMID 12140172)
- Bcl2l1 (PMID 25388156)
- Csf2 (PMID 20826145)
- Nox4 (PMID 38289529)

The compound affects the expression of:
- Ifng, Il17a, Il1b, Tnf (PMID 26051590)
- Lox (PMID 25741534)

The compound results in increased abundance of gene:
- mt-Co1, mt-Co2, mt-Co3, mt-Nd1 (PMID 25388156)

The compound results in increased expression of protein alternative form:
- Acp5 (PMID 23954550)
- Esr1 (PMID 24236210)

The compound binds to protein:
- Capns1 (PMID 14579356)
- Slc5a1 (PMID 15829715)

The compound results in increased splicing of mRNA:
- Esr1 (PMID 24236210)
- Xbp1 (PMID 38238535)

The compound results in increased export of protein:
- Havcr1, Scgb1a1 (PMID 17687258)

The compound results in decreased secretion of protein:
- Alb (PMID 15772367)

The compound results in increased degradation of protein:
- Keap1 (PMID 27658547)

The compound affects the methylation of promoter:
- Lox (PMID 25741534)

The compound results in increased lipidation of protein:
- Map1lc3b (PMID 31521246)

The compound affects the folding of protein:
- Nr3c1 (PMID 11693578)

The compound results in increased ubiquitination of protein:
- Sqstm1 (PMID 31521246)

Interactions in context:
- [the compound Chloride results in increased abundance of the compound] which results in decreased expression of A3GALT2 mRNA (PMID 39012411)
- ABCB1 protein results in decreased susceptibility to the compound (PMID 21436125)
- valspodar inhibits the reaction [ABCB1 protein results in decreased susceptibility to the compound] (PMID 21436125)
- [the compound Chloride results in increased abundance of the compound] which results in increased expression of ABCB11 mRNA (PMID 39012411)
- [the compound Chloride results in increased abundance of the compound] which results in decreased expression of ABCC8 mRNA (PMID 39012411)
- [the compound Chloride results in increased abundance of the compound] which results in decreased expression of ABHD18 mRNA (PMID 39012411)
- [the compound Chloride results in increased abundance of the compound] which results in decreased expression of ABLIM2 mRNA (PMID 39012411)
- [the compound Chloride results in increased abundance of the compound] which results in increased expression of ACAA1B mRNA (PMID 39012411)
- MAP3K7 protein affects the reaction [the compound results in increased phosphorylation of ACACA protein] (PMID 32693121)
- Acetylcysteine inhibits the reaction [the compound results in decreased activity of ACHE protein] (PMID 20399762)
- Berberine inhibits the reaction [[the compound co-treated with Aluminum co-treated with Fluorides] results in increased activity of ACHE protein] (PMID 29170048)
- Berberine inhibits the reaction [[the compound co-treated with Aluminum co-treated with Fluorides] results in increased expression of ACHE mRNA] (PMID 29170048)
- [the compound co-treated with Aluminum co-treated with Fluorides] results in increased activity of ACHE protein (PMID 29170048)
- [the compound co-treated with Aluminum co-treated with Fluorides] results in increased expression of ACHE mRNA (PMID 29170048)
- Melatonin inhibits the reaction [the compound results in decreased expression of ACHE] (PMID 22013727)
- Quercetin inhibits the reaction [the compound affects the activity of ACHE protein] (PMID 24952260)
- [the compound Chloride results in increased abundance of the compound] which results in increased expression of ACMSD mRNA (PMID 39012411)
- [the compound Chloride results in increased abundance of the compound] which results in increased expression of ACP5 protein (PMID 35772369)
- [the compound Chloride results in increased abundance of the compound] which results in increased expression of ACSL4 mRNA (PMID 34558789)
- MIR34A mRNA affects the reaction [[the compound Chloride results in increased abundance of the compound] which results in increased expression of ACSL4 mRNA] (PMID 34558789)
- TEMPOL-H inhibits the reaction [the compound results in increased expression of ACTA2 protein] (PMID 39522715)
- [the compound Chloride results in increased abundance of the compound] which results in increased expression of ACTN2 mRNA (PMID 39012411)
- [the compound Chloride results in increased abundance of the compound] which results in decreased expression of ACTN3 mRNA (PMID 39012411)
- [the compound Chloride results in increased abundance of the compound] which results in decreased expression of ACTR2 mRNA (PMID 39012411)
- [the compound Chloride results in increased abundance of the compound] which results in decreased expression of ACTRT3 mRNA (PMID 39012411)
- [the compound Chloride results in increased abundance of the compound] which results in decreased expression of ADAM9 mRNA (PMID 39012411)
- [the compound Chloride results in increased abundance of the compound] which results in increased expression of ADAMTS12 mRNA (PMID 39012411)
- [the compound Chloride results in increased abundance of the compound] which results in increased expression of ADAMTS2 mRNA (PMID 39012411)
- [the compound Chloride results in increased abundance of the compound] which results in increased expression of ADD1 mRNA (PMID 39012411)
- [the compound Chloride results in increased abundance of the compound] which results in decreased expression of ADGRL2 mRNA (PMID 39012411)
- [the compound Chloride results in increased abundance of the compound] which results in decreased expression of ADH6A mRNA (PMID 39012411)
- [the compound Chloride results in increased abundance of the compound] which results in increased expression of ADHFE1 mRNA (PMID 39012411)
- [the compound Chloride results in increased abundance of the compound] which results in decreased expression of ADIPOQ protein (PMID 38712533)
- [the compound Chloride results in increased abundance of the compound] which results in decreased expression of ADRB1 mRNA (PMID 39012411)
- [the compound Chloride results in increased abundance of the compound] which results in decreased expression of AEBP1 mRNA (PMID 39012411)
- [the compound Chloride results in increased abundance of the compound] which results in increased expression of AFF4 mRNA (PMID 39012411)
- [the compound Chloride results in increased abundance of the compound] which results in decreased expression of AGAP1 mRNA (PMID 39012411)
- [the compound Chloride results in increased abundance of the compound] which results in decreased expression of AGAP3 mRNA (PMID 39012411)
- chrysin inhibits the reaction [the compound results in increased expression of AGER mRNA] (PMID 37224935)
- [the compound Chloride results in increased abundance of the compound] which results in decreased expression of AGPAT4 mRNA (PMID 39012411)
- [the compound Chloride results in increased abundance of the compound] which results in increased expression of AGR2 mRNA (PMID 39012411)
- [the compound Chloride results in increased abundance of the compound] which results in increased expression of AGXT mRNA (PMID 39012411)
- [the compound Chloride results in increased abundance of the compound] which results in decreased expression of AIF1L mRNA (PMID 39012411)
- [the compound Chloride results in increased abundance of the compound] which results in increased expression of AKAP17A mRNA (PMID 39012411)
- [the compound Chloride results in increased abundance of the compound] which results in decreased expression of AKAP9 mRNA (PMID 39012411)
- [the compound Chloride results in increased abundance of the compound] which results in increased expression of AKR1B1 mRNA (PMID 39012411)
- [the compound Chloride results in increased abundance of the compound] which results in increased expression of AKR1B8 mRNA (PMID 39012411)
- [the compound Chloride results in increased abundance of the compound] which results in increased expression of AKR1C1 mRNA (PMID 39012411)
- [the compound Chloride results in increased abundance of the compound] which results in increased expression of AKR7A3 mRNA (PMID 29298499)
- 1,2-bis(2-aminophenoxy)ethane N,N,N',N'-tetraacetic acid acetoxymethyl ester inhibits the reaction [[the compound Chloride results in increased abundance of the compound] which results in increased phosphorylation of AKT1 protein] (PMID 30794693)
- 2-(4-morpholinyl)-8-phenyl-4H-1-benzopyran-4-one inhibits the reaction [the compound results in increased phosphorylation of AKT1 protein] (PMID 27658547)
- Acetylcysteine inhibits the reaction [[the compound Chloride results in increased abundance of the compound] which results in increased phosphorylation of AKT1 protein] (PMID 30794693)
- Acetylcysteine inhibits the reaction [the compound results in increased phosphorylation of AKT1 protein] (PMID 27658547)
- [the compound Chloride results in increased abundance of the compound] which results in decreased phosphorylation of AKT1 protein (PMID 36868496)
- [the compound Chloride results in increased abundance of the compound] which results in increased phosphorylation of AKT1 protein (PMID 30794693, 32599263, 34767868)
- CASR protein affects the reaction [[the compound Chloride results in increased abundance of the compound] which results in increased phosphorylation of AKT1 protein] (PMID 32599263)
- gamma-glutamylcysteine inhibits the reaction [[the compound Chloride results in increased abundance of the compound] which results in increased phosphorylation of AKT1 protein] (PMID 34767868)
- Triiodothyronine inhibits the reaction [[the compound Chloride results in increased abundance of the compound] which results in decreased phosphorylation of AKT1 protein] (PMID 36868496)
- 1,2-bis(2-aminophenoxy)ethane N,N,N',N'-tetraacetic acid acetoxymethyl ester inhibits the reaction [[the compound Chloride results in increased abundance of the compound] which results in increased phosphorylation of AKT2 protein] (PMID 30794693)
- Acetylcysteine inhibits the reaction [[the compound Chloride results in increased abundance of the compound] which results in increased phosphorylation of AKT2 protein] (PMID 30794693)
- [the compound Chloride results in increased abundance of the compound] which results in increased phosphorylation of AKT2 protein (PMID 30794693)
- 1,2-bis(2-aminophenoxy)ethane N,N,N',N'-tetraacetic acid acetoxymethyl ester inhibits the reaction [[the compound Chloride results in increased abundance of the compound] which results in increased phosphorylation of AKT3 protein] (PMID 30794693)
- Acetylcysteine inhibits the reaction [[the compound Chloride results in increased abundance of the compound] which results in increased phosphorylation of AKT3 protein] (PMID 30794693)
- [the compound Chloride results in increased abundance of the compound] which results in increased phosphorylation of AKT3 protein (PMID 30794693)
- [Arsenic co-treated with the compound] results in decreased activity of ALAD protein (PMID 21034764)
- [Arsenic co-treated with Lead co-treated with the compound] results in decreased activity of ALAD protein (PMID 21034764)
- [Lead co-treated with the compound] results in decreased activity of ALAD protein (PMID 21034764)
- [Lead co-treated with the compound co-treated with Mercury co-treated with Arsenic] results in decreased expression of ALB protein (PMID 37676925)
- myricetin inhibits the reaction [[Streptozocin co-treated with the compound] results in increased expression of ALB protein] (PMID 24923654, 25240712)
- [Selenium co-treated with Zinc] inhibits the reaction [[Lead co-treated with the compound co-treated with Mercury co-treated with Arsenic] results in decreased expression of ALB protein] (PMID 37676925)
- Selenium inhibits the reaction [[Lead co-treated with the compound co-treated with Mercury co-treated with Arsenic] results in decreased expression of ALB protein] (PMID 37676925)
- [Streptozocin co-treated with the compound] results in increased expression of ALB protein (PMID 24923654, 25240712)
- [Zinc co-treated with Copper co-treated with Manganese co-treated with Potassium Dichromate co-treated with Nickel co-treated with the compound co-treated with Lead co-treated with Mercury] affects the expression of ALB protein (PMID 30090589)
- Zinc inhibits the reaction [[Lead co-treated with the compound co-treated with Mercury co-treated with Arsenic] results in decreased expression of ALB protein] (PMID 37676925)
- [the compound Chloride results in increased abundance of the compound] which results in increased expression of ALDH1A7 mRNA (PMID 39012411)
- [the compound Chloride results in increased abundance of the compound] which results in increased expression of ALDOB mRNA (PMID 39012411)
- [the compound Chloride results in increased abundance of the compound] which results in decreased expression of ALKBH7 mRNA (PMID 39012411)
- the compound inhibits the reaction [zinc chloride results in increased activity of ALPL protein] (PMID 26214600)
- zinc chloride inhibits the reaction [the compound results in decreased activity of ALPL protein] (PMID 26214600)
- [the compound Chloride results in increased abundance of the compound] which results in decreased expression of AMD1 mRNA (PMID 39012411)
- [the compound Chloride results in increased abundance of the compound] which results in increased expression of AMDHD1 mRNA (PMID 39012411)
- [the compound Chloride results in increased abundance of the compound] which results in decreased expression of AMH protein (PMID 33280922)
- [the compound Chloride results in increased abundance of the compound] which results in increased expression of AMPD1 mRNA (PMID 39012411)
- [the compound Chloride results in increased abundance of the compound] which results in decreased expression of AMZ1 mRNA (PMID 39012411)
- [the compound Chloride results in increased abundance of the compound] which results in increased expression of ANGPT2 mRNA (PMID 39012411)
- [the compound Chloride results in increased abundance of the compound] which results in increased expression of ANKEF1 mRNA (PMID 39012411)
- [the compound Chloride results in increased abundance of the compound] which results in decreased expression of ANKRD1 mRNA (PMID 39012411)
- [the compound Chloride results in increased abundance of the compound] which results in increased expression of ANKRD27 mRNA (PMID 39012411)
- [the compound Chloride results in increased abundance of the compound] which results in increased expression of ANKRD34B mRNA (PMID 39012411)
- [the compound Chloride results in increased abundance of the compound] which results in decreased expression of ANKS6 mRNA (PMID 39012411)
- the compound affects the reaction [[Magnesium co-treated with Adenosine Triphosphate] affects the activity of ANXA1 protein] (PMID 20655937)
- [the compound Chloride results in increased abundance of the compound] which results in decreased expression of ANXA1 mRNA (PMID 39012411)
- [the compound Chloride results in increased abundance of the compound] which results in increased expression of AOC3 mRNA (PMID 39012411)
- [the compound Chloride results in increased abundance of the compound] which results in decreased expression of AP1S2 mRNA (PMID 39012411)
- [the compound Chloride results in increased abundance of the compound] which results in decreased expression of AP2B1 mRNA (PMID 39012411)
- [the compound Chloride results in increased abundance of the compound] which results in decreased expression of AP3B1 mRNA (PMID 39012411)
- chrysin inhibits the reaction [the compound results in increased expression of APAF1 mRNA] (PMID 37224935)
- [the compound Chloride results in increased abundance of the compound] which results in decreased expression of APC mRNA (PMID 39012411)
- [the compound Chloride results in increased abundance of the compound] which results in decreased expression of APCDD1 mRNA (PMID 39012411)
- [the compound Chloride results in increased abundance of the compound] which results in increased expression of APLNR mRNA (PMID 39012411)
- Acetylcysteine inhibits the reaction [[[the compound Chloride results in increased abundance of the compound] which co-treated with hydroquinone] results in decreased expression of APOE mRNA] (PMID 33188856)
- Acetylcysteine inhibits the reaction [[the compound Chloride results in increased abundance of the compound] which results in decreased expression of APOE mRNA] (PMID 33188856)
- [[the compound Chloride results in increased abundance of the compound] which co-treated with hydroquinone] results in decreased expression of APOE mRNA (PMID 33188856)
- [the compound Chloride results in increased abundance of the compound] which results in decreased expression of APOE mRNA (PMID 33188856)
- Decitabine inhibits the reaction [the compound results in decreased expression of APOE mRNA] (PMID 28315714)
- [Arsenic co-treated with the compound co-treated with Lead] promotes the reaction [BACE1 protein results in increased metabolism of APP protein] (PMID 25288670)
- [Arsenic co-treated with the compound co-treated with Lead] promotes the reaction [PSEN1 protein results in increased metabolism of APP protein] (PMID 25288670)
- [Arsenic co-treated with the compound co-treated with Lead] results in increased expression of APP protein alternative form (PMID 25288670)
- Arsenic promotes the reaction [the compound results in increased expression of APP protein] (PMID 25288670)
- Berberine inhibits the reaction [[the compound co-treated with Aluminum co-treated with Fluorides] results in increased expression of APP mRNA] (PMID 29170048)
- [the compound Chloride results in increased abundance of the compound] which results in increased expression of APP protein modified form (PMID 36868496)
- [the compound co-treated with Aluminum co-treated with Fluorides] results in increased expression of APP mRNA (PMID 29170048)
- Triiodothyronine inhibits the reaction [[the compound Chloride results in increased abundance of the compound] which results in increased expression of APP protein modified form] (PMID 36868496)
- [the compound Chloride results in increased abundance of the compound] which results in increased expression of AQP11 mRNA (PMID 39012411)
- TEMPOL-H inhibits the reaction [the compound results in decreased expression of AQP5 mRNA] (PMID 39522715)
- [the compound Chloride results in increased abundance of the compound] which results in increased expression of AQP8 mRNA (PMID 39012411)
- [the compound Chloride results in increased abundance of the compound] which results in decreased expression of AR mRNA (PMID 26935153, 29527696)
- Grape Seed Extract inhibits the reaction [[the compound Chloride results in increased abundance of the compound] which results in decreased expression of AR mRNA] (PMID 26935153)
- royal jelly inhibits the reaction [[the compound Chloride results in increased abundance of the compound] which results in decreased expression of AR mRNA] (PMID 29527696)
- [the compound Chloride results in increased abundance of the compound] which results in increased expression of AREG mRNA (PMID 39012411)
- [the compound Chloride results in increased abundance of the compound] which results in decreased expression of ARHGAP35 mRNA (PMID 39012411)
- [the compound Chloride results in increased abundance of the compound] which results in increased expression of ARHGAP45 mRNA (PMID 39012411)
- [the compound Chloride results in increased abundance of the compound] which results in increased expression of ARHGAP9 mRNA (PMID 39012411)
- [the compound Chloride results in increased abundance of the compound] which results in increased expression of ARHGDIG mRNA (PMID 39012411)
- [the compound Chloride results in increased abundance of the compound] which results in increased expression of ARL5B mRNA (PMID 39012411)
- [the compound Chloride results in increased abundance of the compound] which results in increased expression of ARMC7 mRNA (PMID 39012411)
- [the compound Chloride results in increased abundance of the compound] which results in decreased expression of ARMCX1 mRNA (PMID 39012411)
- [the compound Chloride results in increased abundance of the compound] which results in increased expression of ARRDC3 mRNA (PMID 39012411)
- [the compound Chloride results in increased abundance of the compound] which results in increased expression of ARSI mRNA (PMID 39012411)
- [the compound Chloride results in increased abundance of the compound] which results in decreased expression of ASAH1 mRNA (PMID 39012411)
- [the compound Chloride results in increased abundance of the compound] which results in increased expression of ASB16 mRNA (PMID 39012411)
- [the compound Chloride results in increased abundance of the compound] which results in decreased expression of ASCC3 mRNA (PMID 39012411)
- [the compound Chloride results in increased abundance of the compound] which results in decreased expression of ASH1L mRNA (PMID 39012411)
- [the compound Chloride results in increased abundance of the compound] which results in increased expression of ASMT mRNA (PMID 39012411)
- 4-phenylbutyric acid inhibits the reaction [[the compound Chloride results in increased abundance of the compound] which results in increased expression of ATF4 mRNA] (PMID 38001299)
- 4-phenylbutyric acid inhibits the reaction [[the compound Chloride results in increased abundance of the compound] which results in increased expression of ATF4 protein] (PMID 38001299)
- [the compound Chloride results in increased abundance of the compound] which results in increased expression of ATF4 mRNA (PMID 30696534, 38001299)
- [the compound Chloride results in increased abundance of the compound] which results in increased expression of ATF4 protein (PMID 38001299)
- isoquercitrin inhibits the reaction [[the compound Chloride results in increased abundance of the compound] which results in increased expression of ATF4 mRNA] (PMID 38001299)

Compound: Cadmium (MeSH D002104)
